# HmgR regulon

Organism: Pseudomonas syringae pv. tomato str. DC3000
Source: RegPrecise 3
Regulator type: Transcription factor
Regulation mode: repressor
Size: 5 genes in 3 operons
Method: comparative genomics reconstruction; positions are relative to the first gene's start codon

Regulated operons:
- hmgR. Site: ATCGTAAAACAATTACGCA at -84 (score 5.5). Genes: hmgR (PSPTO3552): Tyrosine degradation transcriptional regulator, IclR family.
- hmgB-hpd. Site: TGCGTAATGTGGTTACAAA at -62 (score 4.7). Genes: hmgB (PSPTO3554): Maleylacetoacetate isomerase (EC 5.2.1.2); hpd (PSPTO3553): 4-hydroxyphenylpyruvate dioxygenase (EC 1.13.11.27).
- hmgA-hmgC. Site: TGCGTAATTGTTTTACGAT at -63 (score 5.5). Genes: hmgA (PSPTO3551): Homogentisate 1,2-dioxygenase (EC 1.13.11.5); hmgC (PSPTO3550): Fumarylacetoacetase (EC 3.7.1.2).

Biological process: Tyrosine degradation
Effector: Homogentisate
Regulator family: IclR
Regulator locus tag: PSPTO3552
Regulog: HmgR - Pseudomonadaceae
